Reaction: H2O + 5,10-Methylenetetrahydrofolate + 3-Methyl-2-oxopentanoate <-> 5,6,7,8-Tetrahydrofolate + 3-(Hydroxymethyl)-3-methyl-2-oxopentanoic acid (SABIO-RK)

Escherichia coli: 3-methyl-2-oxobutanoate hydroxymethyltransferase (EC 2.1.2.11), panB (P31057). Source: Ketopantoate hydroxymethyltransferase. II. Physical, catalytic, and regulatory properties (PMID 6463).
  5,10-Methylenetetrahydrofolate + 3-Methyl-2-oxopentanoate + H2O => 3-(Hydroxymethyl)-3-methyl-2-oxopentanoic acid + 5,6,7,8-Tetrahydrofolate; pH 6.8, 37 °C; concentration(5,6,7,8-Tetrahydrofolate) 0.0005 M, Vmax 7.167e-06 mol s^-1 g^-1, Km(3-Methyl-2-oxopentanoate) 0.0059 M, concentration(Formaldehyde) 0.0005 M